Lipopolysaccharide biosynthesis in Rhizobium etli (strain CIAT 652)

Class: Bacterial outer membrane biogenesis

Member: 3-deoxy-manno-octulosonate cytidylyltransferase, gene kdsB (RHECIAT_CH0000170), UniProt B3PXG0, EC 2.7.7.38
  3-deoxy-alpha-D-manno-oct-2-ulosonate + CTP = CMP-3-deoxy-beta-D-manno-octulosonate + diphosphate [RHEA:23448]
  Location: Cytoplasm
  Function: Activates KDO (a required 8-carbon sugar) for incorporation into bacterial lipopolysaccharide in Gram-negative bacteria.
  Evidence for the pathway: by sequence model
